Category: Potassium channel
Organism: Homo sapiens
Source: UniProt family, family

Members (44):
1. KCNA1, KCNA10, KCNA2, KCNA3, KCNA4, KCNA5, KCNA6, KCNA7, KCNB1, KCNB2, KCNC1, KCNC2, KCNC3, KCNC4, KCND1, KCND2, KCND3, KCNF1, KCNG1, KCNG2, KCNG3, KCNG4, KCNH1, KCNH2, KCNH3, KCNH4, KCNH5, KCNH6, KCNH7, KCNH8, KCNMA1, KCNQ1, KCNQ2, KCNQ3, KCNQ4, KCNQ5, KCNS1, KCNS2, KCNS3, KCNT1, KCNT2, KCNU1, KCNV1, KCNV2